Caption: NAD+–SIRTs–PGC-1α pathway increases NAD+ pool and inhibits NAD+ consumption. NAD+ precursors: tryptophan (Trp), nicotinic acid (NA), nicotinamide (NAM), NAM mononucleotide (NMN), nicotinamide riboside (NR), vitamin B3; metabolic diseases: insulin resistance, type 2 diabetes.
Paper: Role of PGC-1α in the Mitochondrial NAD+ Pool in Metabolic Diseases. Jin-Ho Koh, et al. Int J Mol Sci. 2021 May;22(9):4558. PMC8123861, F4
Pathway figure: PGC-1A in the Mitochondrial NAD+ Pool in Metabolic Diseases
